# Xanthone
KEGG compound C22599

Properties:
Formula: C13H8O2
Exact mass: 196.0524
Mol weight: 196.20

Cross-references:
CAS: 90-47-1
PubChem: 497619958
